LPS lipid A biosynthesis in Synechococcus sp. (strain ATCC 27144 / PCC 6301 / SAUG 1402/1) (Anacystis nidulans)

Class: Bacterial outer membrane biogenesis

Member: Bifunctional protein GlmU, gene glmU (syc1224_d), UniProt Q5N2Q6, EC 2.7.7.23, 2.3.1.157
  alpha-D-glucosamine 1-phosphate + acetyl-CoA = N-acetyl-alpha-D-glucosamine 1-phosphate + CoA + H(+) [RHEA:13725]
  N-acetyl-alpha-D-glucosamine 1-phosphate + UTP + H(+) = UDP-N-acetyl-alpha-D-glucosamine + diphosphate [RHEA:13509]
  Cofactors: Mg(2+)
  Location: Cytoplasm
  Evidence for the pathway: by sequence model
Member: UDP-3-O-acylglucosamine N-acyltransferase, gene lpxD (syc0108_d), UniProt Q5N5W9, EC 2.3.1.191
  a UDP-3-O-[(3R)-3-hydroxyacyl]-alpha-D-glucosamine + a (3R)-hydroxyacyl-[ACP] = a UDP-2-N,3-O-bis[(3R)-3-hydroxyacyl]-alpha-D-glucosamine + holo-[ACP] + H(+) [RHEA:53836]
  Function: Catalyzes the N-acylation of UDP-3-O-acylglucosamine using 3-hydroxyacyl-ACP as the acyl donor. Is involved in the biosynthesis of lipid A, a phosphorylated glycolipid that anchors the lipopolysaccharide to the outer membrane of the cell.
  Evidence for the pathway: by sequence model
